# PurR regulon

Organism: Haemophilus influenzae Rd KW20
Source: RegPrecise 3
Regulator type: Transcription factor
Regulation mode: repressor
Size: 14 genes in 8 operons
Method: comparative genomics reconstruction; positions are relative to the first gene's start codon

Regulated operons:
- purC. Site: TAGCAAACGTTTGCTT at -78 (score 5.9). Genes: purC (HI1726): Phosphoribosylaminoimidazole-succinocarboxamide synthase (EC 6.3.2.6).
- rpiA-serA. Site: ACACAATCGTTTACTT at -35 (score 4.9). Genes: rpiA (HI0464): Ribose 5-phosphate isomerase A (EC 5.3.1.6); serA (HI0465): D-3-phosphoglycerate dehydrogenase (EC 1.1.1.95).
- folD. Site: TAGCAAACGCTTTCTT at -45 (score 5.1). Genes: folD (HI0609): Methylenetetrahydrofolate dehydrogenase (NADP+) (EC 1.5.1.5) / Methenyltetrahydrofolate cyclohydrolase (EC 3.5.4.9).
- cvpA-purF. Site: ACGCAAACGTTTTCTT at -83 (score 6.1). Genes: cvpA (HI1206): Colicin V production protein; purF (HI1207): Amidophosphoribosyltransferase (EC 2.4.2.14).
- yjcD. Site: ACGCAAACGTTTACTT at -84 (score 5.9). Genes: yjcD (HI0125): Prediceted xanthine/uracil permease.
- purE-purK. Site: TAGCAAACGTTTGCCT at -76 (score 5.8). Genes: purE (HI1615): Phosphoribosylaminoimidazole carboxylase catalytic subunit (EC 4.1.1.21); purK (HI1616): Phosphoribosylaminoimidazole carboxylase ATPase subunit (EC 4.1.1.21).
- HI1429-purN. Site: TCGCAAACGTTTGCTT at -63 (score 6.1). Genes: HI1429: Phosphoribosylformylglycinamidine cyclo-ligase (EC 6.3.3.1); purN (HI1428): Phosphoribosylglycinamide formyltransferase (EC 2.1.2.2).
- purH-purD-glyA. Site: AAGCAAACGTTTGCGT at -64 (score 6.2). Genes: purH (HI0887): IMP cyclohydrolase (EC 3.5.4.10) / Phosphoribosylaminoimidazolecarboxamide formyltransferase (EC 2.1.2.3); purD (HI0888): Phosphoribosylamine-glycine ligase (EC 6.3.4.13); glyA (HI0889): Serine hydroxymethyltransferase (EC 2.1.2.1).

Biological process: Purine metabolism
Effector: Hypoxanthine; Guanine
Regulator family: LacI
Regulator locus tag: HI1635
Regulog: PurR - Pasteurellales
